Ccr5: innate immunity interactions
Curated in InnateDB. Organism: Mus musculus.

- Ccl4 interacts with Ccr5 (physical association). competition binding, ovary cell line, PMID 9139699
- Ccl8 interacts with Ccr5 (physical association). competition binding, ovary cell line, PMID 9139699
- Ccr3 interacts with Ccr5 (physical association). competition binding, ovary cell line, PMID 9139699
- Ccr5 interacts with CCL4 (physical association). competition binding, ovary cell line, PMID 9139699
- Ccr5 interacts with CCL5 (physical association). competition binding, ovary cell line, PMID 9139699